# E3 ubiquitin-protein ligase MARCH4 (gene MARCH4, UniProt Q9P2E8, HMDBP09300, locus 2q35); also called MARCH-IV, Membrane-associated RING finger protein 4, Membrane-associated RING-CH protein IV, RING finger protein 174

Organism: Homo sapiens
Type: enzyme
EC: 2.3.2.27
Location: Golgi apparatus membrane; Multi-pass membrane protein
General function: Involved in zinc ion binding
Specific function: E3 ubiquitin-protein ligase that may mediate ubiquitination of MHC-I and CD4, and promote their subsequent endocytosis and sorting to lysosomes via multivesicular bodies. E3 ubiquitin ligases accept ubiquitin from an E2 ubiquitin- conjugating enzyme in the form of a thioester and then directly transfer the ubiquitin to targeted substrates
Domains: zf-C3HC4 (PF00097)

## Associated metabolites
Adenosine monophosphate; Pyrophosphate; Adenosine triphosphate; Phosphate

## Gene Ontology
Function: zinc ion binding; transition metal ion binding; ion binding; binding; metal ion binding; cation binding

## References
PMID 15489334, PMID 10718198, PMID 14722266